homoserine dehydrogenase
EC 1.1.1.3
Class: Oxidoreductases > Acting on the CH-OH group of donors > With NAD+ or NADP+ as acceptor
Systematic name: L-homoserine:NAD(P)+ oxidoreductase
Also called: HSDH; HSD

## Reaction
- L-homoserine + NAD(P)+ = L-aspartate 4-semialdehyde + NAD(P)H + H+

## Reactions in KEGG
- L-Homoserine + NAD+ <=> L-Aspartate 4-semialdehyde + NADH + H+ (R01773)
- L-Homoserine + NADP+ <=> L-Aspartate 4-semialdehyde + NADPH + H+ (R01775)

## Substrates
- L-homoserine; NAD+; NADP+

## Products
- L-aspartate 4-semialdehyde; NADH; NADPH; H+

## Pathways
- Glycine, serine and threonine metabolism (map00260)
- Cysteine and methionine metabolism (map00270)
- Lysine biosynthesis (map00300)
- Metabolic pathways (map01100)
- Biosynthesis of secondary metabolites (map01110)
- Microbial metabolism in diverse environments (map01120)

## Comment
- The yeast enzyme acts most rapidly with NAD+; the Neurospora enzyme with NADP+. The enzyme from Escherichia coli is a multi-functional protein, which also catalyses the reaction of EC 2.7.2.4 (aspartate kinase).

## Orthologs
- homoserine dehydrogenase (hom, K00003): budding yeast HOM6
- bifunctional aspartokinase / homoserine dehydrogenase 2 (metL, K12525): E. coli metL
- bifunctional aspartokinase / homoserine dehydrogenase 1 (thrA, K12524): Arabidopsis AK-HSDH_I, AK-HSDH_II; E. coli thrA

## History
- EC 1.1.1.3 created 1961, modified 1976

## References
- BLACK S and WRIGHT NG. Homoserine dehydrogenase. J Biol Chem 213:51-60 (1955) PMID:14353905
- Starnes WL et al. Threonine-sensitive aspartokinase-homoserine dehydrogenase complex, amino acid composition, molecular weight, and subunit composition of the complex. Biochemistry 11:677-87 (1972) PMID:4551091
- Veron M et al. The threonine-sensitive homoserine dehydrogenase and aspartokinase activities of Escherichia coli K12. The two catalytic activities are carried by two independent regions of the polypeptide chain. Eur J Biochem 28:520-7 (1972) PMID:4562990
